alpha-L-Fuc-(1->4)-2/3-O-Ac-alpha-L-Fuc-(1->3)-alpha-D-Glc-PP-Und (cpd45528) in ModelSEED biochemistry

formula C75H122O21P2, charge -2, mass 1421.724; SMILES C/C=C(/C)CC/C=C(/C)CC/C=C(/C)CC/C=C(/C)CC/C=C(/C)CC/C=C(/C)CC/C=C(/C)CC/C=C(/C)CC/C=C(\C)CC/C=C(\C)CC/C=C(\C)COP(=O)([O-])OP(=O)([O-])O[C@H]1O[C@H](CO)[C@@H](O)[C@H](O[C@@H]2O[C@@H](C)[C@@H](O[C@@H]3O[C@@H](C)[C@@H](O)[C@@H](O)[C@@H]3O)[C@@H](O)[C@@H]2OC(C)=O)[C@H]1O; InChIKey PZRTXOWTSGGTPW-HSWCPGRASA-L

Synonyms: alpha-L-fucosyl-(1->4)-2/3-O-acetyl-alpha-L-fucosyl-(1->3)-alpha-D-glucopyranosyl-diphosphoundecaprenol

MetaCyc CPD0-2664

Formed in:
- GDP-beta-L-fucose + 2/3-O-Ac-alpha-L-Fuc-(1->3)-alpha-D-Glc-PP-Und <=> GDP + H+ + alpha-L-Fuc-(1->4)-2/3-O-Ac-alpha-L-Fuc-(1->3)-alpha-D-Glc-PP-Und (rxn59029)
Consumed in:
- UDP-D-galactopyranose + alpha-L-Fuc-(1->4)-2/3-O-Ac-alpha-L-Fuc-(1->3)-alpha-D-Glc-PP-Und <=> UDP + H+ + alpha-D-Gal-(1->3)-alpha-L-Fuc-(1->4)-2/3-O-Ac-alpha-L-Fuc-(1->3)-alpha-D-Glc-PP-Und (rxn60084)